Reactions with no subsystem in an organism that the file does not name
Subsystem of OptFlux repository model Nmb_iTM560, a genome-scale metabolic model of an organism that the file does not name. It holds 116 reactions and 78 genes.

reaction | equation | compartment | EC | gene rule | PMID
AGPAT141b | 1-tetradecanoyl-sn-glycerol 3-phosphate + oct7eACP → ACP + pa141b | cytosol | - | NMB2034 or NMB1294 | -
ACPH | ACP + H2O → Pantetheine 4'-phosphate | cytosol | - | Orphan | -
DASYN141b | CTP C9H12N3O14P3 + H+ + pa141b → cdp141b + Diphosphate | cytosol | - | NMB0185 | -
PGSA141b | cdp141b + Glycerol 3-phosphate → CMP C9H12N3O8P + H+ + pgp141b | cytosol | - | NMB1588 | -
PGPP141b | pgp141b + H2O → Phosphate + pg141b | cytosol | - | NMB0386 | -
PSSA141b | L-Serine + cdp141b → ps141b + CMP C9H12N3O8P + H+ | cytosol | - | NMB1318 | -
PSD141b | H+ + ps141b + 1e-07 Pyridoxal 5'-phosphate → pe141b + CO2 | cytosol | - | NMB0963 | -
AGPAT160a | 1-hexadecanoyl-sn-glycerol 3-phosphate + Dodecanoyl-ACP (n-C12:0ACP) → ACP + pa160a | cytosol | - | NMB2034 or NMB1294 | -
DASYN160a | CTP C9H12N3O14P3 + H+ + pa160a → cdp160a + Diphosphate | cytosol | - | NMB0185 | -
PGSA160a | cdp160a + Glycerol 3-phosphate → CMP C9H12N3O8P + H+ + pgp160a | cytosol | - | NMB1588 | -
PGPP160a | pgp160a + H2O → Phosphate + pg160a | cytosol | - | NMB0386 | -
PSSA160a | L-Serine + cdp160a → ps160a + CMP C9H12N3O8P + H+ | cytosol | - | NMB1318 | -
PSD160a | H+ + ps160a + 1e-07 Pyridoxal 5'-phosphate → pe160a + CO2 | cytosol | - | NMB0963 | -
AGPAT160b | 1-hexadecanoyl-sn-glycerol 3-phosphate + Myristoyl-ACP (n-C14:0ACP) → ACP + pa160b | cytosol | - | NMB2034 or NMB1294 | -
DASYN160b | CTP C9H12N3O14P3 + H+ + pa160b → cdp160b + Diphosphate | cytosol | - | NMB0185 | -
PGSA160b | cdp160b + Glycerol 3-phosphate → CMP C9H12N3O8P + H+ + pgp160b | cytosol | - | NMB1588 | -
PGPP160b | pgp160b + H2O → Phosphate + pg160b | cytosol | - | NMB0386 | -
PSSA160b | L-Serine + cdp160b → ps160b + CMP C9H12N3O8P + H+ | cytosol | - | NMB1318 | -
PSD160b | H+ + ps160b + 1e-07 Pyridoxal 5'-phosphate → pe160b + CO2 | cytosol | - | NMB0963 | -
AGPAT160e | 1-hexadecanoyl-sn-glycerol 3-phosphate + Octadecanoyl-ACP (n-C18:0ACP) → ACP + pa160e | cytosol | - | NMB2034 or NMB1294 | -
DASYN160e | CTP C9H12N3O14P3 + H+ + pa160e → cdp160e + Diphosphate | cytosol | - | NMB0185 | -
PGSA160e | cdp160e + Glycerol 3-phosphate → CMP C9H12N3O8P + H+ + pgp160e | cytosol | - | NMB1588 | -
PGPP160e | pgp160e + H2O → Phosphate + pg160e | cytosol | - | NMB0386 | -
PSSA160e | L-Serine + cdp160e → ps160e + CMP C9H12N3O8P + H+ | cytosol | - | NMB1318 | -
PSD160e | H+ + ps160e + 1e-07 Pyridoxal 5'-phosphate → pe160e + CO2 | cytosol | - | NMB0963 | -
AMPTASEAGl | L-alanine-D-glutamate + H2O → L-Alanine + D-Glutamate | cytosol | - | NMB1416 | -
PROTS | 0.328506 L-Aspartate + 0.060692 L-Cysteine + 0.14273 L-Tyrosine + 0.417927 L-Glutamate + 0.801362 L-Alanine + 0.24645 L-Proline + 0.2919 L-Isoleucine + 0.246224 L-Glutamine + 0.101131 L-Histidine + 0.326224 L-Arginine + 0.351058 L-Lysine + 0.43927 L-Valine + 0.199025 L-Phenylalanine + 0.289017 L-Threonine + 0.298591 L-Serine + 0.102311 L-Methionine + 0.25161 L-Asparagine + 0.632003 Glycine + 0.472627 L-Leucine + 0.068948 L-Tryptophan + 22.72 ATP C10H12N5O13P3 + 17.14 H2O ⇌ 17.14 H+ + 22.72 ADP C10H12N5O10P2 + 22.72 Phosphate + 5.55 M_protein | cytosol | - | - | -
Nm_Baart_biomass | 0.1483 lipid_NM [periplasm] + 5.55 M_protein [cytosol] + 0.0798 DNA [cytosol] + 0.4432 RNA c [cytosol] + 0.1389 pepglycan_NM [periplasm] + 0.013702 lps_NM [extracellular space] + 0.0077376 Putrescine [cytosol] + 0.000223 5,10-Methylenetetrahydrofolate [cytosol] + 0.000223 FAD [cytosol] + 0.000223 Protoheme C34H30FeN4O4 [cytosol] + 0.007106 Iron (Fe3+) [cytosol] + 0.000223 Thiamine diphosphate [cytosol] + 0.000447 NADP+ [cytosol] + 0.003158 Molybdate [cytosol] + 0.011843 Ammonium [cytosol] + 0.000223 5,6,7,8-Tetrahydrofolate [cytosol] + 0.000223 10-Formyltetrahydrofolate [cytosol] + 0.003158 Co2+ [cytosol] + 0.003158 cu2 [cytosol] + 0.000223 Pyridoxal 5'-phosphate [cytosol] + 0.004737 ca2 [cytosol] + 0.000223 2-Octaprenyl-6-hydroxyphenol [cytosol] + 0.000576 CoA [cytosol] + 0.007106 Fe2+ [cytosol] + 0.1776 Potassium [cytosol] + 0.007895 Magnesium [cytosol] + 0.003948 Sulfate [cytosol] + 0.000223 Siroheme C42H36FeN4O16 [cytosol] + 0.004737 Chloride [cytosol] + 0.001831 NAD+ [cytosol] + 0.000223 Riboflavin C17H20N4O6 [cytosol] + 0.000223 S-Adenosyl-L-methionine [cytosol] + 0.003158 Manganese [cytosol] + 0.003158 zn2 [cytosol] + 5.5e-05 Undecaprenyl diphosphate [cytosol] + 52.84 ATP C10H12N5O13P3 [cytosol] + 52.84 H2O [cytosol] → 52.84 H+ [cytosol] + 52.84 ADP C10H12N5O10P2 [cytosol] + 52.84 Phosphate [cytosol] + M_capminusbiomass [cytosol] | several | - | - | -
Nm_biomass | 0.1483 lipid_NM [periplasm] + 5.55 M_protein [cytosol] + 0.0798 DNA [cytosol] + 0.4432 RNA c [cytosol] + 0.1389 pepglycan_NM [periplasm] + 0.013702 lps_NM [extracellular space] + 0.00146 capsule_NM [extracellular space] + 0.0077376 Putrescine [cytosol] + 0.000223 5,10-Methylenetetrahydrofolate [cytosol] + 0.000223 FAD [cytosol] + 0.000223 Protoheme C34H30FeN4O4 [cytosol] + 0.007106 Iron (Fe3+) [cytosol] + 0.000223 Thiamine diphosphate [cytosol] + 0.000447 NADP+ [cytosol] + 0.003158 Molybdate [cytosol] + 0.011843 Ammonium [cytosol] + 0.000223 5,6,7,8-Tetrahydrofolate [cytosol] + 0.000223 10-Formyltetrahydrofolate [cytosol] + 0.003158 Co2+ [cytosol] + 0.003158 cu2 [cytosol] + 0.000223 Pyridoxal 5'-phosphate [cytosol] + 0.004737 ca2 [cytosol] + 0.000223 2-Octaprenyl-6-hydroxyphenol [cytosol] + 0.000576 CoA [cytosol] + 0.007106 Fe2+ [cytosol] + 0.1776 Potassium [cytosol] + 0.007895 Magnesium [cytosol] + 0.003948 Sulfate [cytosol] + 0.000223 Siroheme C42H36FeN4O16 [cytosol] + 0.004737 Chloride [cytosol] + 0.001831 NAD+ [cytosol] + 0.000223 Riboflavin C17H20N4O6 [cytosol] + 0.000223 S-Adenosyl-L-methionine [cytosol] + 0.003158 Manganese [cytosol] + 0.003158 zn2 [cytosol] + 5.5e-05 Undecaprenyl diphosphate [cytosol] + 52.84 ATP C10H12N5O13P3 [cytosol] + 52.84 H2O [cytosol] → 52.84 H+ [cytosol] + 52.84 ADP C10H12N5O10P2 [cytosol] + 52.84 Phosphate [cytosol] + M_biomass [cytosol] | several | - | - | -
Nm_Ess_biomass | 0.1483 esslipid_NM [periplasm] + 5.55 M_protein [cytosol] + 0.0798 DNA [cytosol] + 0.4432 RNA c [cytosol] + 0.1389 pepglycan_NM [periplasm] + 0.0077376 Putrescine [cytosol] + 0.000223 5,10-Methylenetetrahydrofolate [cytosol] + 0.000223 FAD [cytosol] + 0.000223 Protoheme C34H30FeN4O4 [cytosol] + 0.007106 Iron (Fe3+) [cytosol] + 0.000223 Thiamine diphosphate [cytosol] + 0.000447 NADP+ [cytosol] + 0.003158 Molybdate [cytosol] + 0.011843 Ammonium [cytosol] + 0.000223 5,6,7,8-Tetrahydrofolate [cytosol] + 0.000223 10-Formyltetrahydrofolate [cytosol] + 0.003158 Co2+ [cytosol] + 0.003158 cu2 [cytosol] + 0.000223 Pyridoxal 5'-phosphate [cytosol] + 0.004737 ca2 [cytosol] + 0.000223 2-Octaprenyl-6-hydroxyphenol [cytosol] + 0.000576 CoA [cytosol] + 0.007106 Fe2+ [cytosol] + 0.1776 Potassium [cytosol] + 0.007895 Magnesium [cytosol] + 0.003948 Sulfate [cytosol] + 0.000223 Siroheme C42H36FeN4O16 [cytosol] + 0.004737 Chloride [cytosol] + 0.001831 NAD+ [cytosol] + 0.000223 Riboflavin C17H20N4O6 [cytosol] + 0.000223 S-Adenosyl-L-methionine [cytosol] + 0.003158 Manganese [cytosol] + 0.003158 zn2 [cytosol] + 5.5e-05 Undecaprenyl diphosphate [cytosol] + 52.84 ATP C10H12N5O13P3 [cytosol] + 52.84 H2O [cytosol] → M_essbiomass [cytosol] + 52.84 H+ [cytosol] + 52.84 ADP C10H12N5O10P2 [cytosol] + 52.84 Phosphate [cytosol] | several | - | - | -
VPAMT | 3-Methyl-2-oxobutanoate + L-Alanine ⇌ Pyruvate + L-Valine | cytosol | - | NMB1823 | -
ASNSYN | L-Aspartate + ATP C10H12N5O13P3 + L-Glutamine + H+ → ADP C10H12N5O10P2 + Phosphate + L-Glutamate + L-Asparagine + H2O | cytosol | - | NMB0466 and NMB1355 and NMB1356 and NMB1358 | -
GLUDy1 | L-Glutamate + H2O + NADP+ ⇌ 2-Oxoglutarate + H+ + NADPH + Ammonium | cytosol | - | NMB1710 | -
GLUDy2 | L-Glutamate + H2O + NAD+ ⇌ 2-Oxoglutarate + H+ + NADH + Ammonium | cytosol | - | NMB1476 | -
HGTA | L erythro 4 Hydroxyglutamate C5H8NO5 + 2-Oxoglutarate ⇌ 4 Hydroxy 2 oxoglutarate C5H4O6 + L-Glutamate + H+ | cytosol | - | NMB0540 | -
H2AKGAL | 4 Hydroxy 2 oxoglutarate C5H4O6 → Pyruvate + Glyoxylate + H+ | cytosol | - | NMB1394 | -
PROHX | L-Proline + 2-Oxoglutarate + O2 + 1e-07 Fe2+ → Trans 4 Hydroxy L proline C5H9NO3 + Succinate + CO2 | cytosol | - | Orphan | -
P3H5CR | Trans 4 Hydroxy L proline C5H9NO3 + NADP+ ⇌ L 1 Pyrroline 3 hydroxy 5 carboxylate C5H6NO3 + NADPH + H+ | cytosol | - | NMB0055 | -
P3H5CD | L 1 Pyrroline 3 hydroxy 5 carboxylate C5H6NO3 + NADP+ + 2 H2O ⇌ L erythro 4 Hydroxyglutamate C5H8NO5 + NADPH + H+ | cytosol | - | NMB0401 | -
CTPS3 | CTP C9H12N3O14P3 + H2O ⇌ UTP C9H11N2O15P3 + Ammonium | cytosol | - | NMB0849 | -
RNAS | 0.112753 CTP C9H12N3O14P3 + 0.112753 GTP C10H12N5O14P3 + 0.108889 UTP C9H11N2O15P3 + 0.286203 ATP C10H12N5O13P3 + 0.620599 H2O ⇌ 0.4432 RNA c + 0.443285 Diphosphate + 0.177314 ADP C10H12N5O10P2 + 0.177314 Phosphate + 0.177314 H+ | cytosol | - | - | -
DHPS3 | 4-Aminobenzoate + 6-hydroxymethyl dihydropterin → Dihydropteroate + H2O | cytosol | - | NMB1691 | -
DNAS | 0.019366 DTTP C10H13N2O14P3 + 0.0205434 DGTP C10H12N5O13P3 + 0.0205434 DCTP C9H12N3O13P3 + 0.019366 DATP C10H12N5O12P3 + 0.109511 ATP C10H12N5O13P3 + 0.18933 H2O ⇌ 0.0798 DNA + 0.0798188 Diphosphate + 0.109511 ADP C10H12N5O10P2 + 0.109511 Phosphate + 0.109511 H+ | cytosol | - | - | -
FUMR | Fumarate + Ubiquinol-8 + 1e-08 FAD → Ubiquinone-8 + Succinate | cytosol | - | NMB0998 | -
GARFT2 | 5,10-Methenyltetrahydrofolate + N1-(5-Phospho-D-ribosyl)glycinamide + H2O → N2-Formyl-N1-(5-phospho-D-ribosyl)glycinamide + 5,6,7,8-Tetrahydrofolate | cytosol | - | NMB1566 | -
THFL | 5,6,7,8-Tetrahydrofolate + ATP C10H12N5O13P3 + Formate ⇌ ADP C10H12N5O10P2 + Phosphate + 10-Formyltetrahydrofolate | cytosol | - | NMB1839 | -
GARFT1 | 10-Formyltetrahydrofolate + N1-(5-Phospho-D-ribosyl)glycinamide → N2-Formyl-N1-(5-phospho-D-ribosyl)glycinamide + H+ + 5,6,7,8-Tetrahydrofolate | cytosol | - | NMB1566 | -
GNAT1 | Heptosyl-heptosyl-kdo2-lipidA + UDP-N-acetyl-D-glucosamine → gnahhlipa + UDP C9H11N2O12P2 | cytosol | - | NMB1705 | -
PEAT1 | gnahhlipa + Phosphatidylethanolamine (dihexadecanoyl, n-C16:0) → peagnahhlipa + 1,2-Diacyl-sn-glycerol (dihexadecanoyl, n-C16:0) | cytosol | - | NMB2010 | -
GNAT2 | galicolipa + UDP-N-acetyl-D-glucosamine → gnagalicolipa + UDP C9H11N2O12P2 | cytosol | - | NMB1929 | -
GALT2 | gnagalicolipa + UDPgalactose → galgnagalicolipa + H+ + UDP C9H11N2O12P2 | cytosol | - | NMB1928 | -
SIALT1 | galgnagalicolipa + CMP-N-acetylneuraminate → lps_NM + CMP C9H12N3O8P | cytosol | - | NMB0922 | -
GTHPO | 2 Reduced glutathione + Hydrogen peroxide ⇌ Oxidized glutathione + 2 H2O | cytosol | - | NMB1621 | -
HMT | L-Histidine + S-Adenosyl-L-methionine → S-Adenosyl-L-homocysteine + mhis | cytosol | - | NMB1441 | -
HSTA | L-Homoserine + Acetyl-CoA → O Acetyl L homoserine C6H11NO4 + CoA | cytosol | - | NMB0940 | -
SHSL3 | O Acetyl L homoserine C6H11NO4 + L-Cysteine → L-Cystathionine + Acetate | cytosol | - | NMB0802 | -
L_LACD4 | L-Lactate + NAD+ → Pyruvate + NADH + H+ | cytosol | - | NMB1377 or Orphan | -
MALTP | Maltose C12H22O11 + Phosphate ⇌ D-Glucose 1-phosphate + D-Glucose | cytosol | - | NMB0390 | -
PGMT1 | D-Glucose 1-phosphate ⇌ D-Glucose 6-phosphate | cytosol | - | NMB0790 | -
MDDCP6pp | 3 H2O + Three linked disacharide pentapeptide murein units (uncrosslinked, middle of chain) → 3 D-Alanine + murein4p4p4p | periplasm | - | NMB0749 or NMB1797 or NMB0877 | -
MLTGY5pp | murein4p4p4p → Two linked disacharide tetrapeptide murein units (uncrosslinked, middle of chain) + N-Acetyl-D-glucosamine(anhydrous)N-Acetylmuramyl-tetrapeptide | periplasm | - | NMB1279 or NMB0033 | -
MTHF | 5-Methyltetrahydrofolate → 10-Formyltetrahydrofolate | cytosol | - | Sgene | -
NADHQNa | H+ [cytosol] + Ubiquinone-8 [cytosol] + NADH [cytosol] + 2 Sodium [cytosol] + 1e-07 FAD [cytosol] + 1e-07 FMN C17H19N4O9P [cytosol] → Ubiquinol-8 [cytosol] + NAD+ [cytosol] + 2 Sodium [periplasm] | several | - | NMB0564 and NMB0565 and NMB0566 and NMB0567 and NMB0568 and NMB0569 | -
NDPK9 | ATP C10H12N5O13P3 + DIDP; 2'-deoxyinosine-5'-diphosphate(3-) ⇌ ADP C10H12N5O10P2 + DITP(4-) | cytosol | - | NMB1307 | -
NT14 | NMN C11H14N2O8P + H2O → Phosphate + N Ribosylnicotinamide C11H15N2O5 | cytosol | - | NMB1484 | -
NTD13 | Nicotinate D-ribonucleotide + H2O → Nicotinate D-ribonucleoside + Phosphate | cytosol | - | NMB1484 | -
PDXS | Pyridoxine + O2 ⇌ Pyridoxal + Hydrogen peroxide | cytosol | - | NMB1360 | -
PGPP141bpp | pgp141b + H2O → Phosphate + pg141b | periplasm | - | NMB0386 | -
PLIPIDS | 0.001857 1,2-didodecanoyl-sn-glycerol 3-phosphate + 0.001157 1,2-ditetradecanoyl-sn-glycerol 3-phosphate + 0.003838 1,2-dihexadecanoyl-sn-glycerol 3-phosphate + 0.000484 1,2-dioctadecanoyl-sn-glycerol 3-phosphate + 0.001202 1,2-ditetradec-7-enoyl-sn-glycerol 3-phosphate + 0.006675 1,2-dihexadec-9-enoyl-sn-glycerol 3-phosphate + 0.0008971 1,2-dioctadec-11-enoyl-sn-glycerol 3-phosphate + 0.004466 Phosphatidylethanolamine (didodecanoyl, n-C12:0) + 0.010539 Phosphatidylethanolamine (ditetradecanoyl, n-C14:0) + 0.009371 Phosphatidylethanolamine (dihexadecanoyl, n-C16:0) + 0.001189 Phosphatidylethanolamine (dioctadecanoyl, n-C18:0) + 0.002913 Phosphatidylethanolamine (ditetradec-7-enoyl, n-C14:1) + 0.01562 Phosphatidylethanolamine (dihexadec-9enoyl, n-C16:1) + 0.022 Phosphatidylethanolamine (dioctadec-11-enoyl, n-C18:1) + 0.01007 pe160a + 0.02591 pe160c + 0.0186 pe160e + 0.004721 pe141b + 0.001551 Phosphatidylglycerol (didodecanoyl, n-C12:0) + 0.001283 Phosphatidylglycerol (ditetradecanoyl, n-C14:0) + 0.003285 Phosphatidylglycerol (dihexadecanoyl, n-C16:0) + 0.000418 Phosphatidylglycerol (dioctadecanoyl, n-C18:0) + 0.001016 Phosphatidylglycerol (ditetradec-7-enoyl, n-C14:1) + 0.006099 Phosphatidylglycerol (dihexadec-9-enoyl, n-C16:1) + 0.000774 Phosphatidylglycerol (dioctadec-11-enoyl, n-C18:1) + 0.002712 pg160a + 0.001644 pg160b + 0.006129 pg160c + 0.001668 pg141b ⇌ 0.1483 lipid_NM | periplasm | - | - | -
PLIPIDS_ESS | 0.001857 1,2-didodecanoyl-sn-glycerol 3-phosphate + 0.001157 1,2-ditetradecanoyl-sn-glycerol 3-phosphate + 0.003838 1,2-dihexadecanoyl-sn-glycerol 3-phosphate + 0.000484 1,2-dioctadecanoyl-sn-glycerol 3-phosphate + 0.001202 1,2-ditetradec-7-enoyl-sn-glycerol 3-phosphate + 0.006675 1,2-dihexadec-9-enoyl-sn-glycerol 3-phosphate + 0.0008971 1,2-dioctadec-11-enoyl-sn-glycerol 3-phosphate + 0.001551 Phosphatidylglycerol (didodecanoyl, n-C12:0) + 0.001283 Phosphatidylglycerol (ditetradecanoyl, n-C14:0) + 0.003285 Phosphatidylglycerol (dihexadecanoyl, n-C16:0) + 0.000418 Phosphatidylglycerol (dioctadecanoyl, n-C18:0) + 0.001016 Phosphatidylglycerol (ditetradec-7-enoyl, n-C14:1) + 0.006099 Phosphatidylglycerol (dihexadec-9-enoyl, n-C16:1) + 0.000774 Phosphatidylglycerol (dioctadec-11-enoyl, n-C18:1) + 0.002712 pg160a + 0.001644 pg160b + 0.006129 pg160c + 0.001668 pg141b ⇌ 0.04269 esslipid_NM | periplasm | - | - | -
PGPP160app | pgp160a + H2O → Phosphate + pg160a | periplasm | - | NMB0386 | -
PGPP160bpp | pgp160b + H2O → Phosphate + pg160b | periplasm | - | NMB0386 | -
PGPP160cpp | pgp160c + H2O → Phosphate + pg160c | periplasm | - | NMB0386 | -
PGPP160epp | pgp160e + H2O → Phosphate + pg160e | periplasm | - | NMB0386 | -
PGPP161app | Phosphatidylglycerophosphate (dihexadec-9-enoyl, n-C16:1) + H2O → Phosphate + Phosphatidylglycerol (dihexadec-9-enoyl, n-C16:1) | periplasm | - | NMB0386 | -
PHEMEFErel | Protoheme C34H30FeN4O4 + 3 NADPH + 3 H+ + 3 O2 → Carbon monoxide + Fe2+ + Biliverdin cytosol + 3 NADP+ + 3 H2O | cytosol | - | NMB1669 | -
PMCOAS | CoA → Pimeloyl-CoA | cytosol | - | NMB0474 and NMB0270 | -
PYAMO | H2O + O2 + Pyridoxamine → Hydrogen peroxide + Ammonium + Pyridoxal | cytosol | - | NMB1360 | -
SAMC | S-Adenosyl-L-methionine → S-Adenosylmethioninamine + CO2 | cytosol | - | Orphan | -
SHSL5 | O-Succinyl-L-homoserine + H2O + 1e-07 Pyridoxal 5'-phosphate → 2-Oxobutanoate + Succinate + Ammonium | cytosol | - | NMB0802 | -
SPODMMn | Hydrogen peroxide + O2 + 1e-07 Manganese ⇌ 2 H+ + 2 Superoxide anion | cytosol | - | NMB0884 | -
Superoxide dismutase | Hydrogen peroxide + O2 + 1e-07 cu2 + 1e-07 zn2 ⇌ 2 H+ + 2 Superoxide anion | periplasm | 1.15.1.1 | NMB1398 | -
T2DECAIy | Trans-Dec-2-enoyl-[acyl-carrier protein] ⇌ tdec3eACP | cytosol | - | NMB0180 | -
T2HDECI | Cis-hexadec-9-enoyl-[acyl-carrier protein] (n-C16:1) ⇌ hdet9ACP | cytosol | - | NMB0181 | -
AGPAT160c | 1-hexadecanoyl-sn-glycerol 3-phosphate + hdet9ACP → ACP + pa160c | cytosol | - | NMB2034 or NMB1294 | -
DASYN160c | CTP C9H12N3O14P3 + H+ + pa160c → cdp160c + Diphosphate | cytosol | - | NMB0185 | -
PGSA160c | cdp160c + Glycerol 3-phosphate → CMP C9H12N3O8P + H+ + pgp160c | cytosol | - | NMB1588 | -
PGPP160c | pgp160c + H2O → Phosphate + pg160c | cytosol | - | NMB0386 | -
PSSA160c | L-Serine + cdp160c → ps160c + CMP C9H12N3O8P + H+ | cytosol | - | NMB1318 | -
PSD160c | H+ + ps160c + 1e-07 Pyridoxal 5'-phosphate → pe160c + CO2 | cytosol | - | NMB0963 | -
AGPAT161a | 1hdect9eg3p + hdet9ACP → ACP + 1,2-dihexadec-9-enoyl-sn-glycerol 3-phosphate | cytosol | - | NMB2034 or NMB1294 | -
DASYN161a | CTP C9H12N3O14P3 + H+ + 1,2-dihexadec-9-enoyl-sn-glycerol 3-phosphate → cdp161 + Diphosphate | cytosol | - | NMB0185 | -
PGSA161a | cdp161 + Glycerol 3-phosphate → CMP C9H12N3O8P + H+ + Phosphatidylglycerophosphate (dihexadec-9-enoyl, n-C16:1) | cytosol | - | NMB1588 | -
PGPP161a | Phosphatidylglycerophosphate (dihexadec-9-enoyl, n-C16:1) + H2O → Phosphate + Phosphatidylglycerol (dihexadec-9-enoyl, n-C16:1) | cytosol | - | NMB0386 | -
PSSA161a | L-Serine + cdp161 → Phosphatidylserine (dihexadec-9-enoyl, n-C16:1) + CMP C9H12N3O8P + H+ | cytosol | - | NMB1318 | -
PSD161a | H+ + Phosphatidylserine (dihexadec-9-enoyl, n-C16:1) + 1e-07 Pyridoxal 5'-phosphate → Phosphatidylethanolamine (dihexadec-9enoyl, n-C16:1) + CO2 | cytosol | - | NMB0963 | -
G3PAT161ab | Glycerol 3-phosphate + hdet9ACP → 1hdect9eg3p + ACP | cytosol | - | Orphan | -
T2MRSI | Trans-Tetradec-2-enoyl-[acyl-carrier protein] → cmrs3eACP | cytosol | - | NMB0179 | -
3OAS161a | H+ + Malonyl-[acyl-carrier protein] + cmrs3eACP → 3ocpalm5eACP | cytosol | - | NMB1703 or NMB0219 | -
3OAR161x | 3ocpalm5eACP + H+ + NADPH → 3hcpalm5eACP + NADP+ | cytosol | - | NMB1921 or NMB1702 | -
3HAD161x | 3hcpalm5eACP → H2O + t3c5palmeACP | cytosol | - | NMB0179 | -
EAR161a | H+ + NADH + t3c5palmeACP → h5deACP + NAD+ | cytosol | - | NMB0336 | -
3OAS181a | H+ + h5deACP + Malonyl-[acyl-carrier protein] → 3ocvac7eACP + ACP + CO2 | cytosol | - | NMB1703 or NMB0219 | -
3OAR181x | 3ocvac7eACP + H+ + NADPH → 3hcvac7eACP + NADP+ | cytosol | - | NMB1921 or NMB1702 | -
3HAD181a | 3hcvac7eACP → H2O + t3c7vaceACP | cytosol | - | NMB0179 | -
TRDR1 | H+ + NADPH → NADP+ + Reduced thioredoxin | cytosol | - | NMB1324 and NMB1958 | -
ADSR | Adenosine 5'-phosphosulfate + Reduced thioredoxin ⇌ Sulfite + AMP C10H12N5O7P + Oxidized thioredoxin + 2 H+ | cytosol | - | NMB1155 or NMB1193 | -
TRDR2 | H+ + NADPH + Oxidized thioredoxin → NADP+ + Reduced thioredoxin | cytosol | - | NMB1324 and NMB1958 | -
DsbD reductase | Fused thiol:disulfide interchange protein (oxidized) + Reduced thioredoxin → Fused thiol:disulfide interchange protein (reduced) + Oxidized thioredoxin | cytosol | - | NMB0006 and NMB1519 | -
UAG3E | UDP-N-acetyl-D-glucosamine + H2O → N-Acetyl-D-mannosamine + UDP C9H11N2O12P2 + H+ | cytosol | - | NMB0070 | -
ACNAMSYN | N-Acetyl-D-mannosamine + Phosphoenolpyruvate + H2O ⇌ Phosphate + N-Acetylneuraminate | cytosol | - | NMB0068 | -
CACNAMSYN | N-Acetylneuraminate + CTP C9H12N3O14P3 ⇌ CMP-N-acetylneuraminate + Diphosphate | cytosol | - | NMB0069 | -
CAPSSYN | 200 CMP-N-acetylneuraminate → capsule_NM + 200 CMP C9H12N3O8P | cytosol | - | NMB0067 | -
XPRT | Xanthine + 5-Phospho-alpha-D-ribose 1-diphosphate → Xanthosine 5'-phosphate + Diphosphate | cytosol | - | NMB2047 | -
GAPD1 | 3-Phospho-D-glyceroyl phosphate + H+ + NADPH → Glyceraldehyde 3-phosphate + NADP+ + Phosphate | cytosol | - | NMB0207 | -
GAPD2 | Glyceraldehyde 3-phosphate + NAD+ + Phosphate → 3-Phospho-D-glyceroyl phosphate + H+ + NADH | cytosol | - | NMB2159 | -